Target: SYN2
Organism: Homo sapiens
Identifier: Q92777
Protein name: Synapsin-2

Regulation collected from pathway and interaction resources:
PRKACA (cAMP-dependent protein kinase catalytic subunit alpha) inhibits SYN2 [HPRD, PhosphoPoint, PhosphoSite, SIGNOR, iPTMnet; PMID 10571231]
Signalling regulators without a cited paper, each activates SYN2: ETV4 [Wang]
EGR1 (Early growth response protein 1) induces transcription of SYN2 [ExTRI, NTNU.Curated, PAZAR, RegNetwork, TRED, TRRUST, DoRothEA confidence A; PMID 19842069, 7592648]
ETV4 (ETS translocation variant 4) induces transcription of SYN2 [ExTRI, GEREDB, NTNU.Curated, RegNetwork, TRED, TRRUST, DoRothEA confidence A; PMID 19842069, 7592648]
AR (Androgen receptor) regulates transcription of SYN2 [HTRIdb; PMID 20610535]
Phosphorylation at Ser10 by PRKACA [HPRD, KEA, SIGNOR; PMID 10571231]
Binding partners, no direction known: SYN1 [HPRD, Lit-BM-17; PMID 10358015]

Intercellular roles and location: intracellular